Curated chemical-gene interactions, Comparative Toxicogenomics Database
Organism: organism not stated

Interactions in context:
- HAAO protein results in increased chemical synthesis of the compound (PMID 17174341)
- IDO1 protein results in increased chemical synthesis of the compound (PMID 16365156, 17174341)
- KYNU protein results in increased chemical synthesis of the compound (PMID 16365156)

Compound: Quinolinic Acid (MeSH D017378)
